Curated chemical-gene interactions, Comparative Toxicogenomics Database
Organism: Rattus norvegicus

The compound results in increased expression of protein:
- Fos (PMID 7970238)

Interactions in context:
- [Nitroprusside co-treated with Urethane co-treated with the compound] results in increased expression of FOS protein (PMID 12088752)
- [Nitroprusside co-treated with Urethane co-treated with the compound] results in increased expression of TH protein (PMID 12088752)

Effects on cell and tissue processes:
- [the compound co-treated with Urethane] affects regulation of blood pressure, in Blood Vessels (PMID 6852195)

Compound: Chloralose (MeSH D002698)
